D-mannitol oxidase
Rhea reaction RHEA:18513

Enzyme classification: EC 1.1.3.40, D-mannitol oxidase
Equation: D-mannitol + O2 = D-mannose + H2O2
Left side:
- D-mannitol: CHEBI:16899; formula C6H14O6, charge 0; SMILES OC[C@@H](O)[C@@H](O)[C@H](O)[C@H](O)CO
- O2 [dioxygen]: CHEBI:15379; formula O2, charge 0; SMILES O=O
Right side:
- D-mannose [D-mannopyranose]: CHEBI:4208; formula C6H12O6, charge 0; SMILES OC[C@H]1OC(O)[C@@H](O)[C@@H](O)[C@@H]1O
- H2O2 [hydrogen peroxide]: CHEBI:16240; formula H2O2, charge 0; SMILES OO
Reaction SMILES (left to right): OC[C@@H](O)[C@@H](O)[C@H](O)[C@H](O)CO.O=O>>OC[C@H]1OC(O)[C@@H](O)[C@@H](O)[C@@H]1O.[H]OO[H]
Status: approved, chemically balanced.
Gene Ontology function: GO:0050581 D-mannitol oxidase activity
Cross-references: MetaCyc 1.1.3.40-RXN; KEGG R05698

Literature: PMID:29529078, PMID:3519307
